Diagrams for four significantly-changed KEGG pathways plotted using pathview
Transcriptome analyses of 7-day-old zebrafish larvae possessing a familial Alzheimer’s disease-like mutation in psen1 indicate effects on oxidative phosphorylation, ECM and MCM functions, and iron homeostasis. Yang Dong, et al. BMC Genomics. 2021;22:211. PMC7992352, F4

Diagrams for four significantly-changed KEGG pathways plotted using pathview []. a DNA replication. b cell cycle. c ECM receptor interaction. d oxidative phosphorylation. Intensity of colour represents gene log2FC with downregulation in green and upregulation in red. Pathway maps are displayed with copyright permission from KEGG
